A human gene variant entry

Variations:
* mutations; OmimVar: 608517

Networks:
* Cytoskeleton in muscle cells (nt06539)

Diseases:
* Hypertrophic cardiomyopathy (H00292)
* Dilated cardiomyopathy (H00294)
* Restrictive cardiomyopathy (H01219)
* Congenital myopathy (H01810)

The variant described above: MYPN mutation
KEGG variant 84665v1, Homo sapiens
Type: Loss of function
Gene: MYPN  myopalladin isoform a

References:
* Miyatake S et al. Biallelic Mutations in MYPN, Encoding Myopalladin, Are Associated with Childhood-Onset, Slowly Progressive Nemaline Myopathy. Am J Hum Genet 100:169-178 (2017) doi:10.1016/j.ajhg.2016.11.017
